Category: tissue inhibitor of metallopeptidases
Organism: Homo sapiens
Source: HGNC, functional category of intercellular communication
Parent category: secreted peptidase inhibitor

Members (4):
TIMP1, TIMP2, TIMP3, TIMP4